Dimethylallyl diphosphate biosynthesis in Citrobacter freundii

Class: Isoprenoid biosynthesis

Sub-pathway: dimethylallyl diphosphate from isopentenyl diphosphate
Step 1 of 1: Isopentenyl-diphosphate Delta-isomerase, gene idi, UniProt Q7X5H2, EC 5.3.3.2
  isopentenyl diphosphate = dimethylallyl diphosphate [RHEA:23284]
  Cofactors: Mg(2+), Mn(2+)
  Location: Cytoplasm
  Evidence for the pathway: by sequence model
